Reaction: GDPmannose + N,N'-Diacetylchitobiosyldiphosphodolichol <-> GDP + alpha-D-Mannosylchitobiosyldiphosphodolichol (SABIO-RK)